Salvia miltiorrhiza in Breast Cancer Treatment: A Review of Its Phytochemistry, Derivatives, Nanoparticles, and Potential Mechanisms
Salvia miltiorrhiza in Breast Cancer Treatment: A Review of Its Phytochemistry, Derivatives, Nanoparticles, and Potential Mechanisms. Huan Zhao, et al. Front Pharmacol. 2022;13:872085. PMC9117704, F5

The mechanisms by which S. miltiorrhiza bioactive constituents modulate breast cancer immunity and CSC manifestation. (A) CPT enhances perforin production in CD4+ T cells by up-regulating phosphorylated JAK2 and STAT4, promoting immune response differentiates to Th1 type. (B) DHT-activated NOX5 expression promotes ROS generation which inhibits IL-6/STAT3 signaling pathway. Tan IIA inhibits the expression levels of IL-6 expression, STAT3 phosphorylation, and NF-κB p65 nucleus translation, leading to breast CSCs death.

Automatic matches of the figure's words to Homo sapiens gene names (unchecked): JAK2, CD4, STAT3
